Organism: Fervidobacterium nodosum (strain ATCC 35602 / DSM 5306 / Rt17-B1)

Member: 8-amino-7-oxononanoate synthase, gene Fnod_1307, UniProt A7HMM1, EC 2.3.1.47
  6-carboxyhexanoyl-[ACP] + L-alanine + H(+) = (8S)-8-amino-7-oxononanoate + holo-[ACP] + CO2 [RHEA:42288]
  Cofactors: pyridoxal 5'-phosphate
  Function: Catalyzes the decarboxylative condensation of pimeloyl-[acyl-carrier protein] and L-alanine to produce 8-amino-7-oxononanoate (AON), [acyl-carrier protein], and carbon dioxide.

Pathway: biotin biosynthesis (cofactor biosynthesis) in Fervidobacterium nodosum (strain ATCC 35602 / DSM 5306 / Rt17-B1).
